Organism: Homo sapiens
Source: HumanCyc (gene list; steps from MetaCyc)

Steps:
1. UDP + a reduced thioredoxin => dUDP + an oxidized thioredoxin + H2O (EC 1.17.4.1)
   enzyme: UDP reductase, encoded by RRM1 + RRM2; cofactors: binuclear non-heme iron cluster; located in cytosol
2. ATP + dUDP => ADP + dUTP (EC 2.7.4.6)
   enzyme: dUDP kinase, encoded by NME1 + NME2
3. H2O + dUTP => diphosphate + H+ + dUMP (EC 3.6.1.23, 3.6.1.19)
   enzyme: deoxyuridine 5'-triphosphate nucleotidohydrolase, encoded by DUT; cofactors: Mg2+; evidence: experimental, PMID 8631816. Note: dUTPases catalyze the Mg2+-dependent hydrolysis of dUTP to dUMP and diphosphate. They provide the dUMP substrate for thymidylate synthase enzymes. They appear to be essential to cell survival due to their role in reducing the effective ratio of dUTP to dTTP, thereby reducing the possibility of dUTP incorporation into DNA. Two cDNAs encoding the human dUTP pyrophosphatase were isolated from a cDNA expression library by genetic complementation in Escherichia coli [PMID 1325640]. Two distinct forms of the human enzyme, which differed in a short region of their amino-terminal sequences, were purified from HeLa cells by immunoaffinity chromatography, and correlated with the nucleus (the N-form) and the mitochondrion (M-form). The nuvclear form is shorter, much more prevalent, and is phosphorylated in Ser-11 [PMID 8631816]. A phosphorylated form of the enzyme has been reported to be induced with proliferation in mature T cells and constitutively expressed in immature thymocytes [PMID 8389461]. It has been shown that a single gene encodes both forms [PMID 9228092]. The gene has been assigned to chromosome 15q15-q21 [PMID 9070952]. The crystal structure reveals that each subunit of the dUTPase trimer folds into an eight-stranded jelly-roll beta barrel, with the C-terminal beta strands interchanged among the subunits [PMID 8805593, 17880943].
4. 5,10-methylenetetrahydrofolate + dUMP => 7,8-dihydrofolate + dTMP (EC 2.1.1.45)
   enzyme: thymidylate synthase, encoded by TYMS; evidence: experimental, PMID 2656695. Note: Thymidylate synthase catalyzes the reaction EC 2.1.1.45 which yields dTMP as a byproduct [PMID 9148948]. Due to its role in the synthesis of dTMP and hence DNA it has become a chemotherapeutic target in the treatment of some cancers. Indeed, high levels of thymidine kinase expression are associated with poor prognosis in certain carcinomas [PMID 11804689]. The enzyme is also found in mitochondria where it plays a role in dTMP synthesis for mitochondrial replication [PMID 21876188].
5. ATP + dTMP => ADP + dTDP (EC 2.7.4.12, 2.7.4.13, 2.7.4.9)
   enzyme: thymidylate kinase, encoded by DTYMK; evidence: experimental, PMID 8024690. Note: Thymidylate kinase catalyzes the phosphorylation of dTMP to dTDP in the presence of ATP and Mg2+ [PMID 8024690]. It is an essential enzyme in maintaining cellular dTTP pools for DNA synthesis. It also plays a role in the synthesis of pyrimidine nucleotide analogs. The human DTYMK gene expressed in yeast lacking endogenous dTMP kinase activity was sufficient to sustain the cell's nuclear mitotic division [PMID 2017365].
6. dTDP + ATP => ADP + dTTP (EC 2.7.4.6)
   enzyme: Nucleoside diphosphate kinase homolog 5, encoded by NME5
   enzyme: Putative nucleoside diphosphate kinase, encoded by O60361
   enzyme: nucleoside diphosphate kinase, encoded by NME4; located in mitochondrion; evidence: experimental, PMID 9098850. Note: Nucleotide diphosphate (NDP) kinases are ubiquitious hexameric enzymes that catalyze the exchange of γ phosphates between nucleoside di and triphosphates. They all have a conserved histidine residue that is transiently phosphorylated during the catalytic reaction [PMID 9099850]. These enzymes play a vital role in maintaining a balance in cellular nucleoside phosphates. NDP kinases are localized to different cellular compartments. This novel enzyme was discovered by screening a human gastric cDNA library. It was found to localize to the mitochondria where it is associated with the mitochondrial membrane [PMID 10799505]. It may play a role in maintaining nucleoside phosphates for proper mitchondrial function.
   enzyme: Nucleoside diphosphate kinase 3, encoded by NME3
   enzyme: Nucleoside diphosphate kinase 6, encoded by NME6
   enzyme: Nucleoside diphosphate kinase 7, encoded by NME7
   enzyme: dTDP kinase, encoded by NME1 + NME2; evidence: experimental, PMID 9924799. Note: The eukaryotic nucleoside diphosphate kinase is a hexamer composed of any combination of nucleoside diphosphate kinase A and nucleoside diphosphate kinase B subunits (most prokaryotes have a tetrameric enzyme). The subunits are encoded by the HS00300 and HS04463 genes, respectively, both of which are located on chromosome 17 [PMID 1988104, 8406509, 7685630, 8270257]. The enzyme is expressed ubiquitously [PMID 11998956]. The enzyme is multifunctional, and catalyzes the following biochemical reactions [PMID 12009894]: (1) Phosphotransferring activity from mainly ATP to cognate NDPs generating nucleoside triphosphates (NTPs). (2) Autophosphorylation activity from ATP and GTP. (3) Protein kinase (phosphotransferring) activity phosphorylating proteins such as myelin basic protein. Both subunits have been cloned, expressed in E. coli, and purified to homogeneity [PMID 9488696]. nucleoside diphosphate kinase A has been crystallized [PMID 11835509]. While NDP kinase can function to provide NTPs as a housekeeping enzyme, it also has some other functions. NDK-A and -B were shown to be identical to the tumor suppressor proteins nm23-H1 and nm23-H2, respectively. The proteins have been demonstrated to be powerful metastasis suppressors [PMID 2509941, 7916650, 9513729, 11776896, 11319942, 11918081]. In addition, the proteins may play a role in signal transduction [PMID 12848342, 12848341]. The enzyme has been found as a key molecule in breast tumor angiogenesis [PMID 18851697]. Mutations in the genes were linked to several types of tumors [PMID 2015608, 11960382, 12452062, 12174914, 12405283, 12137595].
7. H2O + CTP => H+ + CDP + phosphate (EC 3.6.1.15)
   enzyme: CTP triphosphatase, encoded by NTPCR; evidence: experimental, PMID 17291528. Note: The enzyme has nucleoside-triphosphatase activity towards multiple nucleoside triphosphates, removing the terminal phosphate group to produce the corresponding nucleoside diphosphate. It can also hydrolyze nucleoside diphosphates, but with lower efficiency. The enzyme was detected in a screen for proteins involved in tumorigenesis, and was thus named cancer-related nucleoside-triphosphatase [PMID 17291528]. The cDNA was expressed in E. coli and the recombinant protein was purified. The crystal structure was obtained (in complex with ATPγS). In addition, a preliminary biochemical characterization was performed. The enzyme is active with CTP, UTP, TTP, ATP and GTP, in this order. It also has some nucleoside-diphosphatase activity with ADP [PMID 17291528].
8. CDP + a reduced thioredoxin => dCDP + an oxidized thioredoxin + H2O (EC 1.17.4.1)
   enzyme: CDP reductase, encoded by RRM1 + RRM2; cofactors: binuclear non-heme iron cluster; located in cytosol
9. dCDP + ATP => ADP + dCTP (EC 2.7.4.6)
   enzyme: Nucleoside diphosphate kinase 3, encoded by NME3
   enzyme: dCDP kinase, encoded by NME1 + NME2; evidence: experimental, PMID 9924799. Note: The eukaryotic nucleoside diphosphate kinase is a hexamer composed of any combination of nucleoside diphosphate kinase A and nucleoside diphosphate kinase B subunits (most prokaryotes have a tetrameric enzyme). The subunits are encoded by the HS00300 and HS04463 genes, respectively, both of which are located on chromosome 17 [PMID 1988104, 8406509, 7685630, 8270257]. The enzyme is expressed ubiquitously [PMID 11998956]. The enzyme is multifunctional, and catalyzes the following biochemical reactions [PMID 12009894]: (1) Phosphotransferring activity from mainly ATP to cognate NDPs generating nucleoside triphosphates (NTPs). (2) Autophosphorylation activity from ATP and GTP. (3) Protein kinase (phosphotransferring) activity phosphorylating proteins such as myelin basic protein. Both subunits have been cloned, expressed in E. coli, and purified to homogeneity [PMID 9488696]. nucleoside diphosphate kinase A has been crystallized [PMID 11835509]. While NDP kinase can function to provide NTPs as a housekeeping enzyme, it also has some other functions. NDK-A and -B were shown to be identical to the tumor suppressor proteins nm23-H1 and nm23-H2, respectively. The proteins have been demonstrated to be powerful metastasis suppressors [PMID 2509941, 7916650, 9513729, 11776896, 11319942, 11918081]. In addition, the proteins may play a role in signal transduction [PMID 12848342, 12848341]. The enzyme has been found as a key molecule in breast tumor angiogenesis [PMID 18851697]. Mutations in the genes were linked to several types of tumors [PMID 2015608, 11960382, 12452062, 12174914, 12405283, 12137595].
   enzyme: nucleoside diphosphate kinase, encoded by NME4; located in mitochondrion; evidence: experimental, PMID 9099850. Note: Nucleotide diphosphate (NDP) kinases are ubiquitious hexameric enzymes that catalyze the exchange of γ phosphates between nucleoside di and triphosphates. They all have a conserved histidine residue that is transiently phosphorylated during the catalytic reaction [PMID 9099850]. These enzymes play a vital role in maintaining a balance in cellular nucleoside phosphates. NDP kinases are localized to different cellular compartments. This novel enzyme was discovered by screening a human gastric cDNA library. It was found to localize to the mitochondria where it is associated with the mitochondrial membrane [PMID 10799505]. It may play a role in maintaining nucleoside phosphates for proper mitchondrial function.
   enzyme: Nucleoside diphosphate kinase homolog 5, encoded by NME5
   enzyme: Nucleoside diphosphate kinase 6, encoded by NME6
   enzyme: Putative nucleoside diphosphate kinase, encoded by O60361
   enzyme: Nucleoside diphosphate kinase 7, encoded by NME7

Genes (17): RRM1, RRM2, NME1, NME2, DUT, TYMS, DTYMK, NME5, O60361, NME4, NME3, NME6, NME7, NTPCR, ENPP1, ENPP3, RRM2B

This is the pathway pyrimidine deoxyribonucleotides de novo biosynthesis I

Identifier: PWY-7184
Pathway class: Metabolic Clusters; Pyrimidine Deoxyribonucleotide De Novo Biosynthesis
Part of: superpathway of pyrimidine deoxyribonucleotides de novo biosynthesis (E. coli); superpathway of pyrimidine deoxyribonucleotides de novo biosynthesis
Expected taxonomic range: Archaea; Eukaryota; Bacteria
Key reactions: thymidylate synthase
